Kinetic measurements of one enzymatic reaction
Homo sapiens: cytochrome-b5 reductase (EC 1.6.2.2).
  - forward direction; Km(Hexacyanoferrate(III)) 1.6e-05 ± 1.3e-06 M, Km(NADH) 4.7e-06 ± 3e-07 M

Reaction: NADH + Hexacyanoferrate(III) + H+ <-> Hexacyanoferrate(II) + NAD+ (SABIO-RK)